phenylethanol biosynthesis

Source: MetaCyc pathway diagram

Identifier: PWY-5751

Processes:
1. phe + H+ => CO2 + 2-phenylethylamine
   catalysed by: DDC; phenylalanine decarboxylase; aromatic amino acid decarboxylase
2. H2O + 2-phenylethylamine + O2 => phenylacetaldehyde + ammonium + hydrogen peroxide
   catalysed by: TynA (needs or is activated by Cu2+ [outer membrane-bounded periplasmic space], topaquinone [outer membrane-bounded periplasmic space]) (inhibited by pargyline [outer membrane-bounded periplasmic space], hydroxylamine [outer membrane-bounded periplasmic space], Hg2+ [outer membrane-bounded periplasmic space], semicarbazide [outer membrane-bounded periplasmic space], iproniazid [outer membrane-bounded periplasmic space], phenelzine [outer membrane-bounded periplasmic space], isoniazid [outer membrane-bounded periplasmic space], clorgyline [outer membrane-bounded periplasmic space]); monoamine oxidase
3. H2O + phe + H+ + O2 => hydrogen peroxide + ammonium + phenylacetaldehyde + CO2
   catalysed by: PAAS; PLP-dependent decarboxylase; phenylacetaldehyde synthase
4. NADH + H+ + phenylacetaldehyde => 2-phenylethanol + NAD+
   catalysed by: alcohol dehydrogenase III; S-hydroxymethyl-glutathione dehydrogenase/S-nitrosoglutathione dehydrogenase; alcohol dehydrogenase II; alcohol dehydrogenase I; alcohol dehydrogenase V; alcohol dehydrogenase IV; phenylacetaldehyde reductase
5. NADPH + H+ + phenylacetaldehyde => 2-phenylethanol + NADP+
   catalysed by: phenylacetaldehyde reductase; PAR1
